Caption: Cross-talk between the signal transduction pathways involved in mechanical stimulation and diacerein treatment of chondrocytes. Mechanical stimulation (illustrated with a flash) is transduced via the integrin/FAK (focal adhesion kinase) pathway, modulating proteinkinase C (PKC), Phosphoinositid-3-kinase (PI3K), mitogen-activated protein kinase (MAPK), and nuclear factor kappa-light-chain-enhancer of activated B-cells (NF-κB). Interleukin-1β (IL-1β) activates the extracellular signal–regulated kinases (ERK1/2) and NF-κB, which subsequently regulate cyclooxygenase 2 (COX2) and interleukin-6 (IL-6). Arachidonic acid (AA) via COX2 is converted to prostaglandin H2 (PGH2) which is further processed into and prostaglandin E2 (PGE2) by prostaglandin synthase (PGES). PGE2 acts via cyclic adenosine monophosphate (cAMP)/PI3K/ protein kinase B (PKB, Akt). Receptors for platelet derived growth factor (PDGF), vascular endothelial growth factor (VEGF), and fibroblast growth factor (FGF) function via the Akt, Ras, c-Jun N-terminal kinases (JNK), Scr signaling. Inhibition by mechanical stimulation is given by a blue T, inhibition by diacerein is represented by a black T. The inflammatory pathway is marked by red arrows.
Paper: Pharmacological treatment with diacerein combined with mechanical stimulation affects the expression of growth factors in human chondrocytes. Bibiane Steinecker-Frohnwieser, et al. Biochem Biophys Rep. 2017 Sep;11:154-160. PMC5614688, F5
Pathway figure: Cross-talk between the signal transduction pathways involved in mechanical stimulation and diacerein treatment of chondrocytes
